Text mining of the figure suggests these Homo sapiens genes: TF, APC, F2

Caption: Natural inhibitors of coagulation and anticoagulant drugs.TF, tissue factor; VKA, vitamin K antagonists; AT, antithrombin; APC, activated protein C; TFPI, tissue factor pathway inhibitor type-1.
Paper: Atherosclerosis, platelets and thrombosis in acute ischaemic heart disease. Lina Badimon, et al. Eur Heart J Acute Cardiovasc Care. 2012 Apr;1(1):60-74. PMC3760546, Figure 6
Pathway figure: Natural inhibitors of coagulation and anticoagulant drugs.TF, tissue factor; VKA, vitamin K antagonists; AT, antithrombin; APC, activated protein C; TFPI, tissue factor pathway inhibitor type-1
